Cardiomyocyte Specific Ablation of p53 Is Not Sufficient to Block Doxorubicin Induced Cardiac Fibrosis and Associated Cytoskeletal Changes
Cardiomyocyte Specific Ablation of p53 Is Not Sufficient to Block Doxorubicin Induced Cardiac Fibrosis and Associated Cytoskeletal Changes. Tiam Feridooni, et al. PLoS One. 2011;6(7):e22801. PMC3145765, F9

Redox recycling of DOX in mitochondria results in increased levels of superoxide and subsequent generation of other types of reactive oxygen and nitrogen species (ROS/RNS). Increased levels of ROS results in activation of NF-κB leading to expression of iNOS and thus increased NO expression. Peroxynitrite formation in both mitochondria and cytosol leads to activation of stress signaling pathways such as MAPKs. Build-up of ROS results in expression of phosphorylated p53 which in turn activates the BAX gene. BAX is involved in cytochrome c release from the mitochondria which leads to activation of Caspase 3/7 pathway eventually causing apoptosis. In the absence of p53, negative feedback regulation of ROS and iNOS is lost, which leads to upregulation of reactive oxygen/nitrosactive stress. BAX gene is transcriptionally active in p53 null cells. Excessive ROS/RNS can cause translocation of BAX to mitochondria eventually leading to apoptosis. Further, p53 plays an essential role in mitochondrial DNA repair, and in the absence of p53 this process is hindered. Note: * or red arrows denote potential steps effected/involved in Dox induced cell death in p53 CKO cardiomyocytes. O2.−: superoxide; ONOO−: peroxynitrite; .OH: hydroxyl radical; H2O2: hydrogen peroxide; MnSOD: manganese superoxide dismutase; MAPK: mitogen activated protein kinase; MAP4: microtubule associated protein 4; iNOS: inducible nitric oxide synthase; Ref1: redox effector factor 1; TF: transcription factor.

Automatic matches of the figure's words to Homo sapiens gene names (unchecked): BAX, CASP3, CASP7, MAP4, TF
